Caption: Schematic of normal human embryonic and germline development in comparison to the carcinogenesis of somatic VP-MCC and germ cell tumors. Light green arrows show normal early embryogenesis from fertilization to primed pluripotent hESCs before crossing the Weismann barrier into somatic differentiation to form the soma. The intrinsic plasticity between the two-cell stage and the primed hESC stage is reflected in the bidirectionality of the light green arrows [1]. Normal human germline development (dark green arrows) begins at the specification of hPGCs from formative hESCs and ends with the formation of sperm or eggs, guided by an intrinsic program suppressing somatic fate, yet exhibiting latent/poised pluripotency [32] with the germline being the only human cell lineage capable of physiological conversion to pluripotency (parthenogenesis) without genetic manipulation. Thus, the germline cycle may be considered a “pluripotency cycle” [32], consisting of both early embryogenesis (light green arrows) and germline development (dark green arrows), which are separated from the soma compartment by the Weismann barrier. Based on our mouse model, carcinogenesis of somatic VP-MCC (red straight arrow) also crosses the Weismann barrier to the somatic compartment, like teratomas which are a type of non-seminomatous GCT (dark purple and light purple straight arrows), and normal human embryogenesis [1]. However, unlike teratomas or embryogenesis, VP-MCC tumorigenesis crosses the Weismann barrier directly from the germline (late hPGCs) to the somatic side without a pluripotent intermediary, resulting in mono-lineage (neuroendocrine) somatic differentiation accompanied by developmental arrest. In contrast, tumorigenesis of malignant teratomas more closely mirrors normal embryogenesis, requiring a totipotent embryonic carcinoma cell intermediate to cross the Weismann barrier and enable somatic differentiation of three germ layers. These totipotent stem cells of malignant teratomas are believed to arise via parthenogenetic transformation of transformed hPGCs in vivo (dark purple and light purple curved arrows), rather than from fertilization-derived zygotes. Seminomas, another malignant germ cell tumor subtype, consist of transformed late hPGCs and therefore retain the epigenetic signatures characteristic of this stage [1]. Two waves of global DNA demethylation occur during development, each followed by de novo methylation. The first wave begins at the two-cell stage and reaches its bottom at the naïve hESC/inner cell mass stage, with partial erasure of global DNA methylation (~40%) [33,34]. The second, germline-specific wave occurs only during hPGC development, resulting in near-complete global DNA methylation erasure and reaching the lowest bottom at the late hPGC stage (global DNA methylation ~6%) [33,34]. The moderate global hypomethylation observed in two variant VN-MCC cell lines like that of seminoma cell line TCam2 and VP-MCC lines suggests a possible somatic-to-hPGC transformation (slanted dashed blue arrow with a question mark), potentially triggered by somatic mutations or other mechanisms. The somatic to hPGC transformation may also undergo indirect pathway through reprogramming of somatic cells into hiPSCs followed by specification into a hPGC-like state (vertical dashed blue arrow). The three human primeval stem cell types used in our mouse model, including hPGCLCs (modeling early hPGCs), hiPSCs (modeling primed hESCs), and hEGCLCs (modeling hEGCs), are highlighted in yellow
Paper: A Polyomavirus-Positive Merkel Cell Carcinoma Mouse Model Supports a Unified Origin for Somatic and Germ Cell Cancers. Wendy Yang, et al. Cancers (Basel). 2025 Sep;17(17). PMC12427375, F5
Pathway figure: Normal human embryonic and germline development in comparison to the carcinogenesis of somatic VP-MCC and germ cell tumors
